Candidate Homo sapiens genes, from OCR of the figure and alias matching: ABCA1, CD36, IL6, PCSK9, TLR4, BAX

Caption: The effect of PCSK9 on atherosclerotic progression.,, Covered by inflammatory conditions, oxLDL and ROS at the plaque site, response cells (ECs, SMCs, and MAs) synthesize PCSK9, elevating SR (LOX-1, SRA, CD36) expression for more oxLDL intake, lowering ABCA1 and ABCG1 with decrease cholesterol outflow. Under this modulation, lipid-laden cells emerge as foam cells. Concomitantly, PCSK9 upregulates adhesion molecules VCAM-1 expression (more monocytes trafficking), and provokes macrophages to liberate inflammatory molecules (TNFα and IL-1β) based on TLR4/NF-κB pathway activation.
Paper: Recent advance in treatment of atherosclerosis: Key targets and plaque-positioned delivery strategies. Li Li, et al. J Tissue Eng. 2022 Jan-Dec;13:20417314221088509. PMC8958685, F6
Pathway figure: Recent advance in treatment of atherosclerosis: Key targets and plaque-positioned delivery strategies
